Curated lipid reactions of one Mus musculus enzyme (SwissLipids):

- prostaglandin H2 + NADPH + H(+) => prostaglandin F2alpha + NADP(+) [RHEA:45314]
- 1-hexadecanoyl-2-(5-oxopentanoyl)-sn-glycero-3-phosphocholine + H(+) + NADPH => 1-hexadecanoyl-2-(5-hydroxypentanoyl)-sn-glycero-3-phosphocholine + NADP(+) [RHEA:58513]
- 1-hexadecanoyl-2-(7-oxoheptanoyl)-sn-glycero-3-phosphocholine + H(+) + NADPH => 1-hexadecanoyl-2-(7-hydroxyheptanoyl)-sn-glycero-3-phosphocholine + NADP(+) [RHEA:58753]
- 1-hexadecanoyl-2-(9-oxononanoyl)-sn-glycero-3-phosphocholine + H(+) + NADPH => 1-hexadecanoyl-2-(9-hydroxynonanoyl)-sn-glycero-3-phosphocholine + NADP(+) [RHEA:58593]
- 1-hexadecanoyl-2-(5-oxopentanoyl)-sn-glycero-3-phosphoethanolamine + H(+) + NADPH => 1-hexadecanoyl-2-(5-hydroxypentanoyl)-sn-glycero-3-phosphoethanolamine + NADP(+) [RHEA:58757]

This is Akr1b1 (Aldo-keto reductase family 1 member B1, P45376), Mus musculus.